Text mining of the figure suggests these Mus musculus genes: Acc, Clock, Nr1d1, Apo, Tg, Cle

Caption: The hepatic metabolism of lipid and carbohydrate through insulin induced transcriptional regulation and circadian clock. Insulin signals and insulin-induced regulators: The schematic depicts the synergistic action of insulin and glucose in regulating lipogenesis in the liver and adipose tissue. Most of the insulin-mediated metabolic actions are controlled by the PI3K-AKT/PKB pathway. Under insulin stimulation, glycogenolysis is inhibited by activating PP1 and phosphodiesterase. Insulin activates the transcription of Srebp-1c and the proteolytic processing of SREBP-1c protein. The insulin-induced Srebp-1c transcription is facilitated by LXR and SREBPs themselves. LXR promotes lipogenesis not only primarily by increasing Srebp-1c expression, but also directly activate the promoters of Chrebp and some lipogenic genes. ChREBP is also activated by glucose signal by multiple mechanisms for the further progression of lipogenesis. Metabolism of glucose and lipid: After diet, vascular endothelium in adipose tissue absorbs and hydrolyzes triglycerides into non-esterified fatty acids by insulin-activated lipoprotein lipase. As released fatty acids are conveyed into adipocyte by fatty acids transporters, fatty acids are then re-esterified using glycerol 3-phosphate derived from glucose as a backbone to form triglycerides and stored as lipid droplets. Whereas fasting will promote lipolysis to convert triglycerides within lipid droplets into free fatty acid which is then uptook by hepatocytes for energy production. Insulin also promotes the absorption of glucose transporter to the plasma membrane of adipocyte for glucose uptake. However, insulin resistance causes the accelerated lipolysis in adipose tissue inappropriately and enhances hepatic glucose production through glycogenolysis, which further upregulates hepatic de novo lipogenesis and contributes to a critical biochemical pathway for the pathogenesis of NAFLD. Cross-talk between insulin and circadian clock: Growing evidences show a strong link between circadian clock with energy homeostasis. Hepatic circadian clock is regulated by insulin and altered by insulin resistance. In turn, circadian clock plays an essential role for regulating insulin secretion in the pancreas and balancing blood sugar levels. Insulin-induced regulators, such as SREBP-2, ChREBP, and lipogenic genes, also are directly targeted by circadian clock that drives the rhythmic expression of master regulators and rate-limiting enzymes of key hepatic metabolic outputs.
Paper: Homeostasis of Glucose and Lipid in Non-Alcoholic Fatty Liver Disease. Hsu-Wen Chao, et al. Int J Mol Sci. 2019 Jan;20(2):298. PMC6359196, F1
Pathway figure: Hepatic metabolism of lipid and carbohydrate through insulin induced transcriptional regulation and circadian clock
